# FANCM mutation
KEGG variant 57697v1, Homo sapiens
Type: Loss of function
Gene: FANCM  FA complementation group M

## Variations
mutations; OmimVar: 609644

## Networks
Interstrand crosslink repair (nt06508)

## Diseases
Fanconi anemia (H00238)
Premature ovarian failure (H00627)

## References
Fouquet B et al. A homozygous FANCM mutation underlies a familial case of non-syndromic primary ovarian insufficiency. Elife 6:e30490 (2017) doi:10.7554/eLife.30490
Encarnacion JA et al. Fanconi-like anemia related to a FANCM mutation. Eur J Med Genet 65:104399 (2022) doi:10.1016/j.ejmg.2021.104399
